A biochemical reaction

## Equation
ATP + GDP <=> ADP + GTP

## Compounds
* ATP (C00002, C10H16N5O13P3)
* ADP (C00008, C10H15N5O10P2)
* GDP (C00035, C10H15N5O11P2)
* GTP (C00044, C10H16N5O14P3)

## Substrate-product pairs
* ATP / ADP (RC00002)
* GDP / GTP (RC00002)

## Pathways
* Purine metabolism (map00230)
* Metabolic pathways (map01100)
* Nucleotide metabolism (map01232)

## Modules
* Guanine ribonucleotide biosynthesis, IMP => GDP,GTP (M00050)

The reaction described above: ATP:GDP phosphotransferase
KEGG reaction R00330

## Enzymes
* nucleoside-diphosphate kinase (EC 2.7.4.6)

## Orthologs
* nucleoside-diphosphate kinase (ndk, NME, K00940): human NME6, NME7, NME1, NME2, NME3, NME4, NME1-NME2, NME5; budding yeast YNK1; Arabidopsis NDPK1, NDPK3, AT4G23900, NDPK2; E. coli ndk
* adenylate/nucleoside-diphosphate kinase (AK9, K18533): human AK9

## Cross-references
* RHEA: 27689
